Kinetic measurements of one enzymatic reaction
Homo sapiens: phosphatidate phosphatase (EC 3.1.3.4), PLPP4 (Q5VZY2). Source: Cloning and characterization of DPPL1 and DPPL2, representatives of a novel type of mammalian phosphatidate phosphatase (PMID 17590538).
  - forward direction; recombinant; 37 °C; Km(1-Oleoyl-lysophosphatidate) 0.00058 ± 5.3e-05 M, concentration(unknown compound) 4e-07 M
Homo sapiens: phosphatidate phosphatase (EC 3.1.3.4), PLPP5 (Q8NEB5). Source: Cloning and characterization of DPPL1 and DPPL2, representatives of a novel type of mammalian phosphatidate phosphatase (PMID 17590538).
  - forward direction; recombinant; 37 °C; Km(1-Oleoyl-lysophosphatidate) 0.000295 ± 3.4e-05 M, concentration(unknown compound) 2.5e-09 M
Homo sapiens: lipid-phosphate phosphatase (EC 3.1.3.76), EPHX2 (P34913). Source: Lysophosphatidic acids are new substrates for the phosphatase domain of soluble epoxide hydrolase (PMID 22217705).
  - forward direction; cofactor Mg2+; rate law Michaelis-Menten; recombinant; pH 7, 37 °C; concentration(1-Oleoyl-lysophosphatidate) 1e-06 to 2e-05 M, concentration(Mg2+) 0.001 M, Vmax 3.193e-06 ± 3.783e-07 mol s^-1 g^-1, Km(1-Oleoyl-lysophosphatidate) 6.2e-06 ± 1.5e-06 M, Vmax/Km(1-Oleoyl-lysophosphatidate) 0.031 l
Homo sapiens: lipid-phosphate phosphatase (EC 3.1.3.76), EPHX2 (P34913). Source: Role of soluble epoxide hydrolase phosphatase activity in the metabolism of lysophosphatidic acids (PMID 22387545).
  - forward direction; cofactor Mg2+; rate law Hill Cooperativity; recombinant; pH 7, 30 °C; S_half(1-Oleoyl-lysophosphatidate) 6.9e-06 ± 2e-07 M, Hill coefficient(1-Oleoyl-lysophosphatidate) 2, kcat 0.177 ± 0.001 s^-1, concentration(unknown compound) 4e-08 M, kcat/S_half(1-Oleoyl-lysophosphatidate) 2.5e+04 ± 1000 M^-1 s^-1, concentration(1-Oleoyl-lysophosphatidate) 1e-06 to 5e-05 M, Vmax 7.833e-13 mol/s, concentration(Mg2+) 0.001 M

Reaction: H2O + 1-Oleoyl-lysophosphatidate <-> Phosphate + sn-1-Monooleoylglycerol (SABIO-RK)